U 73343
Homo sapiens, Comparative Toxicogenomics Database, MeSH C074854

U 73343 results in increased expression of protein:
- F3 (PMID 25569083)
